hsa-miR-6848-5p
Mus musculus, miRTarBase

Content: experimentally tested microRNA to target interactions; genes are those of the organism named

Weak evidence from HITS-CLIP聽, PMID 24038734 (1):
Slc35e2
